MIBiG BGC0002307: humidimycin

Organism: Streptomyces humidus (NCBI taxon 52259)
Biosynthetic class: ribosomal, RiPP
Locus: MN956991.1, positions 1-14987. Evidence linking the locus to the compound: Heterologous expression
Annotation: completeness unknown, quality questionable.

Compounds
- humidimycin: SMILES CC[C@H](C)[C@H]1C(=O)NCC(=O)N[C@H](C(=O)N[C@@H]2CSSC[C@@H](NC(=O)[C@@H](NC(=O)[C@@H](NC(=O)[C@@H](NC(=O)[C@H](NC(=O)CNC(=O)[C@@H]3CSSC[C@H](C(=O)N[C@H](C(=O)NCC(=O)N1)CC(C)C)NC(=O)C[C@@H](C(=O)N[C@H](C(=O)N[C@H](C(=O)NCC(=O)N3)C)CC4=CC=CC=C4)NC(=O)[C@@H](NC2=O)CC(=O)O)CC5=CC=C(C=C5)O)C)[C@@H](C)CC)C(C)C)C(=O)N[C@@H](CC6=CC=CC=C6)C(=O)N[C@@H](CC7=CC8=CC=CC=C8N7)C(=O)O)CO; bioactivity: antifungal; database ids npatlas:NPA018275, pubchem:139588188, chemspider:78440465

Genes, in cluster order
- humR1 (QHZ32188.1; 230 aa, - strand): response regulator. predicted role: regulatory
- humG (QHZ32189.1; 367 aa, + strand): sensor histidine kinase. predicted role: regulatory
- humD1 (QHZ32190.1; 300 aa, + strand): ABC transporter ATP-binding protein. predicted role: transport
- humD2 (QHZ32191.1; 250 aa, + strand): ABC transporter permease unit
- humA (QHZ32192.1; 42 aa, + strand): humidimycin precursor peptide
- humC (QHZ32193.1; 607 aa, + strand): lasso peptide isopeptide bond-forming cyclase. predicted role: biosynthetic; domains Asn_synthase
- humB1 (QHZ32194.1; 87 aa, + strand): lasso peptide biosynthesis PqqD family chaperone. predicted role: biosynthetic, additional; domains Lasso_Fused_RRE, Stand_Alone_Lasso_RRE, PF05402
- humB2 (QHZ32195.1; 143 aa, + strand): lasso peptide biosynthesis B2 protein. predicted role: biosynthetic; domains PF13471
- humD3 (QHZ32196.1; 321 aa, + strand): ATP-binding cassette domain-containing protein. predicted role: transport
- humD4 (QHZ32197.1; 291 aa, + strand): ABC transporter permease. predicted role: transport
- humE (QHZ32198.1; 191 aa, + strand): DoxX family membrane protein
- humF (QHZ32199.1; 240 aa, + strand): thioredoxin domain-containing protein
- humH (QHZ32200.1; 445 aa, + strand): CapA family protein
- humR2 (QHZ32201.1; 224 aa, + strand): response regulator transcription factor. predicted role: regulatory

References: PMID 32046042